3-carboxy-6-(methylsulfanyl)-2-oxohexanoate (cpd34360) in ModelSEED biochemistry

formula C8H10O5S, charge -2, mass 218.224; SMILES CSCCCC(C(=O)[O-])C(=O)C(=O)[O-]; InChIKey WRGKTDWHJSBCJR-UHFFFAOYSA-L

Synonyms: 3-carboxy-6-(methylthio)-2-oxohexanoate

MetaCyc CPD-19491

Formed in:
- NAD + 3-(3'-Methylthio)propylmalate <=> NADH + H+ + 3-carboxy-6-(methylsulfanyl)-2-oxohexanoate (rxn47128)
Consumed in:
- H+ + 3-carboxy-6-(methylsulfanyl)-2-oxohexanoate => CO2 + 2-Oxo-6-methylthiohexanoic acid (rxn44978)